MNXR123307: ribonuclease E

Reaction: a 9S rRNA + 2 H2O = 2 an rRNA fragment + a 5S rRNA
Not balanced or not checked.
Compounds:
- a 9S rRNA (MNXM15117; metacycM:9S-RRNA)
- H2O (WATER; mnx:WATER), H2O, charge 0, SMILES [H]O[H]
- an rRNA fragment (MNXM163308; metacycM:rRNA-fragments)
- a 5S rRNA (MNXM38426; metacycM:5S-rRNAs)
EC numbers: 3.1.26.12 (ribonuclease E)

The same reaction in each source database:
- MetaCyc RXN0-6522: a 9S rRNA + 2 H2O => a 5S rRNA + 2 an rRNA fragment
